PchF (cpd27834) in ModelSEED biochemistry

formula C14H26N3O8PR2S, charge 0; SMILES *[NH2+][C@@H](COP(=O)([O-])OCC(C)(C)[C@@H](O)C(=O)NCCC(=O)NCCS)C(*)=O

Synonyms: a [PchF non-ribosomal peptide synthase protein]; a [PchF non-ribosomal peptide synthase]

MetaCyc PchF

Formed in:
- H2O + CPD-12091 <=> H+ + Pyochelin + PchF (rxn21415)
Consumed in:
- cysteine-AMP + PchF <=> AMP + H+ + CPD-12087 (rxn21410)
- ATP + L-Cysteine + PchF <=> PPi + AMP (rxn40870, EC 6.2.1.aa)
- cysteine-AMP + PchF <=> AMP + H+ (rxn44032)